Compound: Jesaconitine
KEGG compound C08692

[Properties]
* Formula: C35H49NO12
* Exact mass: 675.3255
* Mol weight: 675.76

[Classification]
* Phytochemical compounds > Alkaloids > Alkaloids derived by amination reactions > Terpenoid alkaloids

[Cross-references]
* CAS: 16298-90-1
* PubChem: 10885
* ChEBI: 6089
* KNApSAcK: C00001648
* NIKKAJI: J10.350K
